Hemostasis, Depletion from blood of fully functional carboxylated clotting factors
Key event 1133, AOP-Wiki

Level of organisation: Tissue
Component: object blood coagulation factors (D001779), action decreased
Component: process hemostasis (GO:0007599), action decreased
Upstream events: Failure in gamma-glutamyl carboxylation of  clotting factors II, VII, IX and X, Under carboxylation of clotting factors (e.g., des-gamma-carboxy prothrombin)
Downstream events: Under carboxylated clotting factors will not assemble on cell surfaces to form clot, Failure of secondary hemostasis

Part of:
- Anticoagulant rodenticide inhibition of vitamin K epoxide reductase resulting coagulopathy and hemorrhage (AOP 187, as key event)